iCBG21FR (BioModels MODEL2102050001): G cgb00350
Organism: Corynebacterium glutamicum ATCC 13032
10 reactions and 10 genes.

- 3-Dehydroshikimate -> 3,4-Dihydroxybenzoate + H2O in the cytosol. Dehydroshikimate dehydratase (EC 4.2.1.118), encoded by lcl_NC_006958_1_prot_WP_011013639_1_410.
- L-Glutamate + 3-(Imidazol-4-yl)-2-oxopropyl phosphate -> 2-Oxoglutarate + L-Histidinol phosphate in the cytosol. Histidinol-phosphate transaminase (EC 2.6.1.9), encoded by lcl_NC_006958_1_prot_WP_011013481_1_218 or lcl_NC_006958_1_prot_WP_011014880_1_1993.
- L-Glutamate + 3-(Imidazol-4-yl)-2-oxopropyl phosphate <-> 2-Oxoglutarate + L-Histidinol phosphate in the cytosol. Histidinol phosphate transaminase (EC 2.6.1.9), encoded by lcl_NC_006958_1_prot_WP_011013481_1_218.
- H+ + 5-Carboxy-2-oxohept-3-enedioate -> 2-Hydroxyhepta-2-4-dienedioate + CO2 in the cytosol. 5 carboxy 2 oxohept 3 enedioate decarboxylation, encoded by lcl_NC_006958_1_prot_WP_004567937_1_2890.
- 2-Hydroxyhepta-2-4-dienedioate <-> 2-Oxohept-3-ene-1,7-dioate in the cytosol. 2-hydroxyhepta-2,4-diene-1,7-dioate isomerase, encoded by lcl_NC_006958_1_prot_WP_004567937_1_2890.
- H+ + Succinyl-CoA + NADPH <-> CoA + NADP+ + Succinic semialdehyde in the cytosol. Succinyl-coA reductase (NADPH) (EC 1.2.1.76), encoded by lcl_NC_006958_1_prot_WP_011013348_1_51.
- NAD+ + Succinic semialdehyde + H2O -> NADH + 2 H+ + Succinate in the cytosol. Succinate-semialdehyde dehydrogenase (NAD) (EC 1.2.1.16, 1.2.1.24), encoded by lcl_NC_006958_1_prot_WP_011013348_1_51 or lcl_NC_006958_1_prot_WP_011015326_1_2588.
- H2O + NADP+ + Succinic semialdehyde -> Succinate + 2 H+ + NADPH in the cytosol. Succinate-semialdehyde dehydrogenase (NADP) (EC 1.2.1.79, 1.2.1.16), encoded by lcl_NC_006958_1_prot_WP_011013348_1_51 or lcl_NC_006958_1_prot_WP_011013720_1_527 or lcl_NC_006958_1_prot_WP_011015326_1_2588.
- NADH + Acetaldehyde + H+ -> NAD+ + Ethanol in the cytosol. Alcohol dehydrogenase  reverse rxn  acetaldehyde   ethanol (EC 1.1.1.1, 1.1.1.71), encoded by lcl_NC_006958_1_prot_WP_011014164_1_1124 or lcl_NC_006958_1_prot_WP_011015397_1_2680.
- Ethanol + NAD+ <-> NADH + H+ + Acetaldehyde in the cytosol. Alcohol dehydrogenase (ethanol) (EC 1.1.1.1, 1.1.1.71), encoded by lcl_NC_006958_1_prot_WP_011014164_1_1124 or lcl_NC_006958_1_prot_WP_011015397_1_2680 or lcl_NC_006958_1_prot_WP_011015597_1_2920.